OptFlux repository model iWV1314: Amylase formation
Organism: an organism that the file does not name
1 reaction.

1. Amylase formation (r1899)
   0.042 L-lysine_C6H14N2O2 + 0.029 L-phenylalanine_C9H11NO2 + 0.019 L-methionine_C5H11NO2S + 0.078 L-alanine_C3H7NO2 + 0.071 L-leucine_C6H13NO2 + 0.075 L-serine_C3H7NO3 + 0.065 L-valine_C5H11NO2 + 0.086 glycine_C2H5NO2 + 0.015 L-histidine_C6H9N3O2 + 0.019 L-cysteine_C3H7NO2S + 0.082 L-threonine_C4H9NO3 + 0.086 L-aspartate_C4H7NO4 + 0.059 L-isoleucine_C6H13NO2 + 0.025 L-glutamate_C5H9NO4 + 0.054 L-asparagine_C4H8N2O3 + 0.021 L-tryptophan_C11H12N2O2 + 4 ATP_C10H16N5O13P3 + 0.021 L-arginine_C6H14N4O2 + 0.073 L-tyrosine_C9H11NO3 + 0.042 L-proline_C5H9NO2 + 0.04 L-glutamine_C5H10N2O3 → 4 phosphate_H3O4P + alpha-amylase + 4 ADP_C10H15N5O10P2  (cytosol)